SynGO synapse annotation of Slc6a5
Organism: Mus musculus
Type: Gene Ontology causal activity model
Rationale: The paper describes the knock-out of GlyT2. Figure 2 plots the glycine uptake in different CNS Regions including brain stem and spinal cord of wild-Type, heterozygous, and homozygous GlyT2-Deficient Mice. Glycine uptake is seen only at brain stem and spinal cord, and is blocked at GlyT2 knock-out. 28/5/2018 Pim - The GlyT2 is a known glycine transporter (see additional literature) located in the presynaptic compartment (see SynGO ID #73).. Experimental description: Targeted Disruption of the Mouse GlyT2 Gene
Gene products: Slc6a5

Annotated activities:
1. activity of Slc6a5 [PMID 14622583]
   part of: neurotransmitter uptake (occurs in glycinergic synapse (part of spinal cord)) [PMID 14622583]
2. activity of Slc6a5 [PMID 14622583]
   part of: neurotransmitter uptake (occurs in glycinergic synapse (part of medulla oblongata)) [PMID 14622583]